a trans-delta2-cis-delta9-C28:2-[acp] (cpd28616) in ModelSEED biochemistry

formula C42H76N3O9PR2S, charge 0; SMILES *[NH2+][C@@H](COP(=O)([O-])OCC(C)(C)[C@@H](O)C(=O)NCCC(=O)NCCSC(=O)/C=C/CCCCC/C=C\CCCCCCCCCCCCCCCCCC)C(*)=O

Synonyms: trans-D2-cis-D9-montanoyl-ACPs

MetaCyc trans-D2-cis-D9-montanoyl-ACPs

Formed in:
- a cis-delta9-3-hydroxyC28:1-[acp] <=> H2O + a trans-delta2-cis-delta9-C28:2-[acp] (rxn26602)
Consumed in:
- NADH + H+ + a trans-delta2-cis-delta9-C28:2-[acp] <=> NAD + a cis-delta9-C28:1-[acp] (rxn26606, EC 1.3.1.10)